DTTP biosynthesis in Mycobacterium tuberculosis (strain CDC 1551 / Oshkosh)

Class: Pyrimidine metabolism

Member: Thymidylate synthase, gene thyA (MT2834), UniProt P9WFR8, EC 2.1.1.45
  dUMP + (6R)-5,10-methylene-5,6,7,8-tetrahydrofolate = 7,8-dihydrofolate + dTMP [RHEA:12104]
  Location: Cytoplasm
  Evidence for the pathway: by sequence model
Member: Flavin-dependent thymidylate synthase, gene thyX (MT2824), UniProt P9WG56, EC 2.1.1.148
  dUMP + (6R)-5,10-methylene-5,6,7,8-tetrahydrofolate + NADPH + H(+) = dTMP + (6S)-5,6,7,8-tetrahydrofolate + NADP(+) [RHEA:29043]
  Cofactors: FAD
  Function: Catalyzes the reductive methylation of 2'-deoxyuridine-5'-monophosphate (dUMP) to 2'-deoxythymidine-5'-monophosphate (dTMP) while utilizing 5,10-methylenetetrahydrofolate (mTHF) as the methyl donor, and NADPH and FADH(2) as the reductant.
  Evidence for the pathway: by sequence model
Member: Thymidylate kinase, gene tmk (MT3345), UniProt P9WKE0, EC 2.7.4.9
  dTMP + ATP = dTDP + ADP [RHEA:13517]
  Cofactors: Mg(2+)
  Function: Catalyzes the reversible phosphorylation of deoxythymidine monophosphate (dTMP) to deoxythymidine diphosphate (dTDP), using ATP as its preferred phosphoryl donor. Situated at the junction of both de novo and salvage pathways of deoxythymidine triphosphate (dTTP) synthesis, is essential for DNA synthesis and cellular growth (By similarity).
